MNXR145181: 4-hydroxy-3-methylbut-2-en-1-yl diphosphate synthase

Reaction: 2-C-methyl-D-erythritol 2,4-cyclic diphosphate (MNXM1168) + Protein dithiol (MNXM727375) = 1-hydroxy-2-methyl-2-(E)-butenyl 4-diphosphate (MNXM1370497) + Protein disulfide (MNXM727366) + H2O (WATER)
Not balanced or not checked.
Compounds:
- 2-C-methyl-D-erythritol 2,4-cyclic diphosphate (MNXM1168; chebi:58483), C5H10O9P2, charge -2, SMILES C[C@@]1(CO)OP(=O)([O-])OP(=O)([O-])OC[C@H]1O
- Protein dithiol (MNXM727375; biggM:protdt)
- 1-hydroxy-2-methyl-2-(E)-butenyl 4-diphosphate (MNXM1370497; biggM:h2mb4p), C5H10O8P2, charge -2, SMILES CC(=CCOP(=O)([O-])OP(=O)([O-])O)CO
- Protein disulfide (MNXM727366; biggM:protds)
- H2O (WATER; mnx:WATER), H2O, charge 0, SMILES [H]O[H]
EC numbers: 1.17.4.3 (Transferred entry: 1.17.7.1)

The same reaction in each source database:
- BiGG HDS (4-hydroxy-3-methylbut-2-en-1-yl diphosphate synthase): H+ + 1-hydroxy-2-methyl-2-(E)-butenyl 4-diphosphate + H2O H2O + Protein disulfide = 2-C-methyl-D-erythritol 2,4-cyclodiphosphate + Protein dithiol
